roles of β-arrestin dependent recruitment of src kinases in gpcr signaling

Organism: Homo sapiens
Source: BioCarta (as imported by the Pathway Interaction Database) barrestinsrcpathway

Outcomes:
- neutrophil activation: activators (+): Arrestin/SRC/Hck/c-Fgr

Steps (the source gives no order; links and order are inferred where one step's product is used by another):

Step 1: Complex assembly
Inputs: Ligand [extracellular region] + GPCR/g-alpha-s/g-beta/g-gamma/GDP
Outputs: G-protein receptor/G-gamma/G-beta/Ligand + G-alpha-s/GTP
Where:
  Ligand = any of MIP-1beta (CCL4), NT (neurotransmitter), ET-1 (EDN1), gp120 (155971), CPI-17 activating receptor ligand, Epinephrine, Angiotensin II (AGT), fMLP, thrombofort (F2), SDF-1 (CXCL12), EOTAXIN (CCL11), Forskolin, befar (tn), Beta-adrenergic agonists
  GPCR/g-alpha-s/g-beta/g-gamma/GDP = complex of G-gamma (GNGT1), G-alpha-S (GNAS), G-protein Receptor, G-beta (GNB1), guanosine diphosphate
  G-protein Receptor = any of 5HT2c (HTR2C), Angiotensin R (AGTR2), ADRA1B, CCR5, AchR-M1 (CHRM1), EP1R (PTGER1), P2Y2 (P2RY2), CCR3, Endothelin receptor, CXCR4, FPR1, B2AR (ADRB2)
  Endothelin receptor = any of Endothelin receptor type B (EDNRB), Endothelin receptor type A (EDNRA)
  G-protein receptor/G-gamma/G-beta/Ligand = complex of Ligand, G-gamma (GNGT1), G-protein Receptor, G-beta (GNB1)
  G-alpha-s/GTP = complex of G-alpha-S (GNAS), gtp
Followed by: step 2

Step 2
Inputs: G-protein receptor/G-gamma/G-beta/Ligand
Outputs: Ligand/GPCR(+)/g-beta/g-gamma
Enzyme or catalyst: GRK2
Where:
  Ligand/GPCR(+)/g-beta/g-gamma = complex of Ligand, G-gamma (GNGT1), G-beta (GNB1), G-protein Receptor {active}
  G-protein Receptor {active} = any of 5HT2c (HTR2C), Angiotensin R (AGTR2), ADRA1B, CCR5, AchR-M1 (CHRM1), EP1R (PTGER1), P2Y2 (P2RY2), CCR3, Endothelin receptor, CXCR4, FPR1, B2AR (ADRB2)
Followed by: step 3

Step 3: Complex assembly
Inputs: Arrestin (ARRB1) + Ligand/GPCR(+)/g-beta/g-gamma
Outputs: g-gamma/g-beta + Ligand/GPCR(+)/Arrestin
Where:
  g-gamma/g-beta = complex of G-gamma (GNGT1), G-beta (GNB1)
  Ligand/GPCR(+)/Arrestin = complex of Ligand, GPCR {active}, Arrestin (ARRB1)
Followed by: step 4

Step 4: Complex assembly
Inputs: SRC/Hck/c-Fgr + Ligand/GPCR(+)/Arrestin
Outputs: Ligand/GPCR(+)/Arrestin/(SRC/Hck/c-Fgr)
Where:
  SRC/Hck/c-Fgr = any of c-Fgr, HCK, SRC
  Ligand/GPCR(+)/Arrestin/(SRC/Hck/c-Fgr) = complex of SRC/Hck/c-Fgr, Ligand, GPCR {active}, Arrestin (ARRB1)
Followed by: step 5, step 10, step 9

Step 5
Inputs: RAS (HRAS) + gtp
Outputs: RAS (HRAS) {active} + guanosine diphosphate
Enzyme or catalyst: Ligand/GPCR(+)/Arrestin/(SRC/Hck/c-Fgr)
Followed by: step 6

Step 6
Inputs: RAF1
Outputs: RAF1 {active}
Enzyme or catalyst: RAS (HRAS) {active}
Followed by: step 7

Step 7
Inputs: MEK2 (MAP2K2) + MEK1 (MAP2K1)
Outputs: MEK1 (MAP2K1) {active} + MEK2 (MAP2K2) {active}
Enzyme or catalyst: RAF1 {active}
Followed by: step 8

Step 8
Inputs: ERK1 (MAPK3) + ERK2 (MAPK1)
Outputs: ERK1 (MAPK3) {active} [cytoplasm] + ERK2 (MAPK1) {active} [cytoplasm]
Enzyme or catalyst: MEK1 (MAP2K1) {active} | MEK2 (MAP2K2) {active}

Step 9
Inputs: Dynamin (DNM1)
Outputs: Dynamin (DNM1) {active}
Enzyme or catalyst: Ligand/GPCR(+)/Arrestin/(SRC/Hck/c-Fgr)
Followed by: step 10

Step 10
Inputs: Ligand/GPCR(+)/Arrestin/(SRC/Hck/c-Fgr)
Outputs: Ligand/GPCR(+)/Arrestin/(SRC/Hck/c-Fgr)(cy) [cytoplasm]
Enzyme or catalyst: Dynamin (DNM1) {active}
Where:
  Ligand/GPCR(+)/Arrestin/(SRC/Hck/c-Fgr)(cy) = complex of GPCR {active}, SRC/Hck/c-Fgr, Arrestin (ARRB1), Ligand

Participating genes (35): 155971, ADRA1B, ADRB2, AGT, AGTR2, ARRB1, CCL11, CCL4, CCR3, CCR5, CHRM1, CXCL12, CXCR4, DNM1, EDN1, EDNRA, EDNRB, F2, FGR, FPR1, GNAS, GNB1, GNGT1, GRK2, HCK, HRAS, HTR2C, MAP2K1, MAP2K2, MAPK1, MAPK3, P2RY2, PTGER1, RAF1, SRC